Pathway figure: Role and mechanism played by Irisin in myocardial ischaemia–reperfusion
Paper: Irisin, the Myokine: Guardian and Mediator in Cardiovascular System. Tian Lan, et al. Endocrinol Diabetes Metab. 2025 Nov;8(6). PMC12628017, F6
Candidate Homo sapiens genes, from OCR of the figure and alias matching: FNDC5, HSPA5, NLRP3, SOD1, PRKAA1, PRKAA2, PRKAB1, PRKAB2, PRKAG1, PRKAG2, PRKAG3, DDIT3, CRK, MAPK14, MAPK1, AIMP2, GRAP2, AHSA1, POLDIP2, MAPK11, MAPK12, MAPK13

Caption: The role and mechanism played by Irisin in myocardial ischaemia–reperfusion. The role of Irisin in myocardial ischemia can be elucidated through three primary mechanisms. First, in ER stress, Irisin suppresses the expression of ER stress‐related proteins, including GRP78, CHOP and IRE1α. Second, in mitochondrial dysfunction, Irisin activates the AMPK pathway, promoting the phosphorylation of SOD‐1 and p38, thus mitigating oxidative stress. Additionally, Irisin upregulates the expression of PINK3 and Parkin proteins, leading to the enhancement of mitophagy. Finally, in cellular inflammation, Irisin inhibits the activation of NLRP3, thereby alleviating inflammation caused by cellular injury. The figure was created using Figdraw
